Pathway figure: Signal Transduction by VIP and PACAP Receptors
Paper: Signal Transduction by VIP and PACAP Receptors. Ingrid Langer, et al. Biomedicines. 2022 Feb;10(2):406. PMC8962308, F2

Caption: VIP and PACAP receptor-mediated signalling pathways. PAC1 and VPAC receptors are preferentially coupled to Gαs, leading to activation of adenylate cyclase (AC), subsequent cAMP production, and activation of protein kinase A (PKA). PKA may in turn activate extracellular signal-regulated kinases (ERKs). These three class B receptors can also activate the phospholipase C (PLC) pathway after coupling to Gαi, Gαq, or Gα16 and stimulate calcium levels and protein kinase C (PKC). Released Gβγ can activate PLC and phosphoinositide 3-kinase (PI3K/Akt) pathways, and Ca2+ entry into the cell through receptor-operated Ca2+ ion channels. PAC1 and VPAC receptors may also activate phospholipase D (PLD) through the ADP-ribosylation factor- (ARF) or a PKC-dependent mechanism. cAMP response element-binding protein (CREB) signalling was also demonstrated following activation by kinases acting downstream of PAC1 and VPAC receptors, such as PKA, CamK (Ca²⁺/calmodulin-dependent protein kinase), and ERK. Internalized receptors may also activate G protein-independent signalling pathways, as seen for PAC1 and activation of MAPK through a β-arrestins-dependent mechanism and for PI3K/Akt.
